Organism: Homo sapiens
Source: CORUM
Cell line: HeLa cells
Purification: coimmunoprecipitation
Reference: PMID 20573985

Subunits (2):
- DDX39A (DExD-box helicase 39A): ATP-dependent RNA helicase DDX39A
- SARNP (SAP domain containing ribonucleoprotein): SAP domain-containing ribonucleoprotein

Complex: AREX complex
Synonyms: DDX39A-SARNP complex; URH49-CIP29 complex
Functions: mRNA export from nucleus
